MNXR169975: reaction in the MetaNetX namespace

Reaction: a 5'-end (N(7)-methyl 5'-triphosphoguanosine)-(2'-O-methyl-purine-ribonucleoside)-ribonucleotide in mRNA (MNXM1090648) + S-adenosyl-L-methionine (MNXM1363767) = a 5'-end (N(7)-methyl 5'-triphosphoguanosine)-(2'-O-methyl-purine-ribonucleoside)-(2'-O-methyl-ribonucleotide) in mRNA (MNXM1090649) + S-adenosyl-L-homocysteine (MNXM1102167)
Not balanced or not checked.

The same reaction in each source database:
- Rhea 53044: a 5'-end (N(7)-methyl 5'-triphosphoguanosine)-(2'-O-methyl-purine-ribonucleoside)-ribonucleotide in mRNA + S-adenosyl-L-methionine = a 5'-end (N(7)-methyl 5'-triphosphoguanosine)-(2'-O-methyl-purine-ribonucleoside)-(2'-O-methyl-ribonucleotide) in mRNA + S-adenosyl-L-homocysteine + H(+)
